steviol glucoside biosynthesis (rebaudioside A biosynthesis)

Organisms with evidence: Stevia rebaudiana
Source: PlantCyc 17.0

Steps:
1. steviol + UDP-α-D-glucose => 19-O-β-glucopyranosyl-steviol + UDP + H+ (EC 2.4.1; RXN-13520)
   enzyme: UDP glucosyltransferase 74G1 [Stevia rebaudiana], encoded by UGT74G1; evidence: PMID 15610349, 16667943, 7646064, 16786291. Note: A full length cDNA for the UDP glucosyltransferase 74G1 (UGT74G1) from Stevia rebaudiana was obtained through selective screening of a corresponding EST collection. The gene was expressed in E. coli and the molecular function and substrate specificity of the recombinant protein determined in in vitro enzyme assays. UGT74G1 exhibited multiple glucosylation activity towards steviol forming 19-O-β-glucopyranosyl-steviol, steviolmonoside resulting in rubusoside and the glucosylation of steviolbioside producing stevioside. The activity of this UGT had been previously described in assays of crude extracts and partially purified enzymes. However, it seems clear now that UGT74G1 and UGT76G1 were present in the assays that had been ascribed to only one glucosyltransferase before. The UGT74G1 was significantly more expressed in leaves than in roots indicating the UGT expression being leaf-specific. The subcellular localization of UGT74G1 by expression of GFP fusions and cell fractionation has been shown to be cytoplasmic.
2. steviol + UDP-α-D-glucose => steviolmonoside + UDP + H+ (EC 2.4.1; RXN-13511)
   enzyme: UDP glucosyltransferase 85C2 [Stevia rebaudiana], encoded by UGT85C2; evidence: PMID 15610349, 16667943, 7646064, 16786291. Note: A full length cDNA for the UDP glucosyltransferase 85C2 (UGT85C2) from Stevia rebaudiana was obtained through selective screening of a corresponding EST collection. The gene was expressed in E. coli and the molecular function and substrate specificity of the recombinant protein determined in in vitro enzyme assays. UGT85C2 exhibited a high regio-specificity towards steviol forming steviolmonoside in the process. The low Km and its inability to glycosylate other tested substrates indicates UGT85C2 as the first glucosyltransferase acting in the steviol glucosylation sequence. Hence, the 13-O-glucosylation of steviol appears to occur before the glucosylation of the other free hydroxyl group (C-19 of the C-4 carboxyl). The activity of this UGT had been previously described in assays of crude extracts and partially purified enzymes. However, the very likely possibility of having more than one UGT in the assays renders the reported results less reliable. The UGT85C2 was significantly more expressed in leaves than in roots indicating the UGT expression being leaf-specific. The subcellular localization of UGT85C2 by expression of GFP fusions and cell fractionation has been shown to be cytoplasmic.
3. steviolmonoside + UDP-α-D-glucose => steviolbioside + UDP + H+ (EC 2.4.1; RXN-13513)
   no enzyme is linked to this step in the database
4. steviolbioside + UDP-α-D-glucose => rebaudioside B + UDP + H+ (EC 2.4.1; RXN-13516)
   enzyme: UDP glucosyltransferase 76G1 [Stevia rebaudiana], encoded by UGT76G1; evidence: PMID 15610349, 16667943, 7646064, 16786291. Note: A full length cDNA for the UDP glucosyltransferase 76G1 (UGT76G1) from Stevia rebaudiana was obtained through selective screening of a corresponding EST collection. The gene was expressed in E. coli and the molecular function and substrate specificity of the recombinant protein determined in in vitro enzyme assays. UGT76G1 exhibited multiple glucosylation activity towards steviolbioside forming rebaudioside B, and stevioside resulting in the production of rebaudioside A. The activity of this UGT had been previously described and was probably present together with other UGT's in the assays of crude extracts and partially purified enzymes rendering the results less reliable. The UGT76G1 was significantly more expressed in leaves than in roots indicating the UGT expression being leaf-specific. The subcellular localization of UGT76G1 by expression of GFP fusions and cell fractionation has been shown to be cytoplasmic.
5. rebaudioside B + UDP-α-D-glucose => rebaudioside A + UDP + H+ (EC 2.4.1; RXN-13518)
   enzyme: UDP glucosyltransferase 74G1 [Stevia rebaudiana], encoded by UGT74G1; evidence: PMID 15610349, 16667943, 7646064, 16786291. Note: A full length cDNA for the UDP glucosyltransferase 74G1 (UGT74G1) from Stevia rebaudiana was obtained through selective screening of a corresponding EST collection. The gene was expressed in E. coli and the molecular function and substrate specificity of the recombinant protein determined in in vitro enzyme assays. UGT74G1 exhibited multiple glucosylation activity towards steviol forming 19-O-β-glucopyranosyl-steviol, steviolmonoside resulting in rubusoside and the glucosylation of steviolbioside producing stevioside. The activity of this UGT had been previously described in assays of crude extracts and partially purified enzymes. However, it seems clear now that UGT74G1 and UGT76G1 were present in the assays that had been ascribed to only one glucosyltransferase before. The UGT74G1 was significantly more expressed in leaves than in roots indicating the UGT expression being leaf-specific. The subcellular localization of UGT74G1 by expression of GFP fusions and cell fractionation has been shown to be cytoplasmic.
6. steviolmonoside + UDP-α-D-glucose => rubusoside + UDP + H+ (EC 2.4.1; RXN-13512)
   enzyme: UDP glucosyltransferase 74G1 [Stevia rebaudiana], encoded by UGT74G1; evidence: PMID 15610349, 16667943, 7646064, 16786291. Note: A full length cDNA for the UDP glucosyltransferase 74G1 (UGT74G1) from Stevia rebaudiana was obtained through selective screening of a corresponding EST collection. The gene was expressed in E. coli and the molecular function and substrate specificity of the recombinant protein determined in in vitro enzyme assays. UGT74G1 exhibited multiple glucosylation activity towards steviol forming 19-O-β-glucopyranosyl-steviol, steviolmonoside resulting in rubusoside and the glucosylation of steviolbioside producing stevioside. The activity of this UGT had been previously described in assays of crude extracts and partially purified enzymes. However, it seems clear now that UGT74G1 and UGT76G1 were present in the assays that had been ascribed to only one glucosyltransferase before. The UGT74G1 was significantly more expressed in leaves than in roots indicating the UGT expression being leaf-specific. The subcellular localization of UGT74G1 by expression of GFP fusions and cell fractionation has been shown to be cytoplasmic.
   follows step 2
7. 19-O-β-glucopyranosyl-steviol + UDP-α-D-glucose => rubusoside + UDP + H+ (EC 2.4.1; RXN-13521)
   enzyme: UDP glucosyltransferase 85C2 [Stevia rebaudiana], encoded by UGT85C2; evidence: PMID 15610349, 16667943, 7646064, 16786291. Note: A full length cDNA for the UDP glucosyltransferase 85C2 (UGT85C2) from Stevia rebaudiana was obtained through selective screening of a corresponding EST collection. The gene was expressed in E. coli and the molecular function and substrate specificity of the recombinant protein determined in in vitro enzyme assays. UGT85C2 exhibited a high regio-specificity towards steviol forming steviolmonoside in the process. The low Km and its inability to glycosylate other tested substrates indicates UGT85C2 as the first glucosyltransferase acting in the steviol glucosylation sequence. Hence, the 13-O-glucosylation of steviol appears to occur before the glucosylation of the other free hydroxyl group (C-19 of the C-4 carboxyl). The activity of this UGT had been previously described in assays of crude extracts and partially purified enzymes. However, the very likely possibility of having more than one UGT in the assays renders the reported results less reliable. The UGT85C2 was significantly more expressed in leaves than in roots indicating the UGT expression being leaf-specific. The subcellular localization of UGT85C2 by expression of GFP fusions and cell fractionation has been shown to be cytoplasmic.
   follows step 1
8. rubusoside + UDP-α-D-glucose => stevioside + UDP + H+ (EC 2.4.1; RXN-13515)
   no enzyme is linked to this step in the database
   follows step 6
9. steviolbioside + UDP-α-D-glucose => stevioside + UDP + H+ (EC 2.4.1; RXN-13514)
   enzyme: UDP glucosyltransferase 74G1 [Stevia rebaudiana], encoded by UGT74G1; evidence: PMID 15610349, 16667943, 7646064, 16786291. Note: A full length cDNA for the UDP glucosyltransferase 74G1 (UGT74G1) from Stevia rebaudiana was obtained through selective screening of a corresponding EST collection. The gene was expressed in E. coli and the molecular function and substrate specificity of the recombinant protein determined in in vitro enzyme assays. UGT74G1 exhibited multiple glucosylation activity towards steviol forming 19-O-β-glucopyranosyl-steviol, steviolmonoside resulting in rubusoside and the glucosylation of steviolbioside producing stevioside. The activity of this UGT had been previously described in assays of crude extracts and partially purified enzymes. However, it seems clear now that UGT74G1 and UGT76G1 were present in the assays that had been ascribed to only one glucosyltransferase before. The UGT74G1 was significantly more expressed in leaves than in roots indicating the UGT expression being leaf-specific. The subcellular localization of UGT74G1 by expression of GFP fusions and cell fractionation has been shown to be cytoplasmic.
   follows step 3
10. stevioside + UDP-α-D-glucose => rebaudioside A + UDP + H+ (EC 2.4.1; RXN-13517)
   enzyme: UDP glucosyltransferase 76G1 [Stevia rebaudiana], encoded by UGT76G1; evidence: PMID 15610349, 16667943, 7646064, 16786291. Note: A full length cDNA for the UDP glucosyltransferase 76G1 (UGT76G1) from Stevia rebaudiana was obtained through selective screening of a corresponding EST collection. The gene was expressed in E. coli and the molecular function and substrate specificity of the recombinant protein determined in in vitro enzyme assays. UGT76G1 exhibited multiple glucosylation activity towards steviolbioside forming rebaudioside B, and stevioside resulting in the production of rebaudioside A. The activity of this UGT had been previously described and was probably present together with other UGT's in the assays of crude extracts and partially purified enzymes rendering the results less reliable. The UGT76G1 was significantly more expressed in leaves than in roots indicating the UGT expression being leaf-specific. The subcellular localization of UGT76G1 by expression of GFP fusions and cell fractionation has been shown to be cytoplasmic.
   follows step 8

Genes (3): UGT74G1, UGT85C2, UGT76G1

Identifier: PWY-7071
Pathway class: Glycosylation; Diterpenoid Biosynthesis
Linked pathways: steviol -> steviol biosynthesis
Expected taxonomic range: Spermatophyta
References: PMID 18556105, 19427890, 22492420, 18555575, 14561506, 19131254, 19000919, 21043580, 21417451, 20102764, 15610349, 16667943, 7646064, 16786291, 21477883

Summary:
Steviol glucosides are the sweet principles found in Stevia rebaundiana and are worldwide increasingly used as natural, low-calorie sweeteners that substitute for sucrose to counteract growing incidence of obesity and diabetes. Stevioside has been reported to be 300 times sweeter than sucrose [PMID 18556105]. The main steviol glucosides stevioside and rebaudioside A are also thermostable making them suitable for use in cooked foods. Because of the extensive use of steviol glucosides in human health and food these compounds have been thoroughly investigated and found to be neither genotoxic [PMID 19427890] [PMID 18556105] nor carcinogen or toxic in reproduction processes and have been approved for diabetes patients [PMID 22492420] [PMID 18555575] [PMID 14561506]. Steviol glucosides have also been reported to be effective in various in vitro anticancer tests acting as chemopreventive agents for chemical carcinogenesis [PMID 19131254] and offer therapeutic benefits through anti-inflammatory and immunomodulatory actions [PMID 19000919]. The steviol glucosides have been found to be efficient scavengers of reactive oxygen species (ROS) indicating their involvement in the antioxidant defense strategy of plants to thwart oxidative stress [PMID 21043580]. All the glucosidic derivatives of steviol (see steviol biosynthesis) shown in the steviol glucoside biosynthesis (rebaudioside A biosynthesis) have been detected in varying amounts in Stevia rebaundiana [PMID 21417451] [PMID 20102764]. Three out of four UDP glucosyltransferases involved in the steviol glucoside biosynthesis have been isolated from EST collections and shown to regio-selectively glucosylate multiple steps in the pathway [PMID 15610349] [PMID 16667943] [PMID 7646064]. The recombinant UTG85C2 glucosylated the C-13 hydroxyl group catalyzing the conversion of steviol to steviolmonoside [PMID 15610349] and was also capable to act in tandem with an endogenous Arabidopsis enzyme to glucosylate 19-O-β-glucopyranosyl-steviol forming rubusoside [PMID 16786291]. UTG74G1 acted on the C-19-hydroxyl of the C-4 carboxyl group catalyzing the formation of the corresponding glucosyl esters. UTG74G1 exhibited multiple glucosylation activities towards steviol forming 19-O-β-glucopyranosyl-steviol, steviolmonoside resulting in rubusoside synthesis and the glucosylation of steviolbioside producing stevioside [PMID 15610349]. The last characterized UTG, i.e. UTG76G1 was shown to transfer glucose to the C-2' and C-3' of the 13-O-glucose and catalyzed the glucosylation of steviolbioside forming rebaudioside B, and stevioside resulting in the production of rebaudioside A. The remaining fourth, and so far unidentified UGT is thought to be involved in the glucosylation of steviolmonoside producing steviolbioside and rubusoside glucosylation which would form stevioside [PMID 15610349]. The main route from steviol towards rebaudioside A based on the existing biochemical data has been proposed to be steviol to steviolmonoside, steviolbioside, stevioside and finally rebaudioside A. Steviobioside seems to be an common intermediate of two routes leading to rebaudioside A, one via stevioside and the other having rebaudioside B as intermediate [PMID 15610349]. Based on the correlation of transcripts and steviol glucoside accumulation the entry reaction catalyzed by UTG85C2 has been proposed to be the rate-limiting step of the pathway [PMID 21477883].
